RHEA:63944: sphinga-4E,14Z-dienine + a fatty acyl-CoA = an N-acyl-sphinga-4E,14Z-dienine + CoA + H(+)

Left side:
- sphinga-4E,14Z-dienine [sphinga-4E,14Z-dienine(1+)]: CHEBI:83568; formula C18H36NO2, charge 1; SMILES CCC/C=C\CCCCCCCC/C=C/[C@@H](O)[C@@H]([NH3+])CO
- a fatty acyl-CoA [fatty acyl-CoA(4−)]: CHEBI:77636; formula C22H31N7O17P3SR, charge -4; SMILES *C(=O)SCCNC(=O)CCNC(=O)[C@H](O)C(C)(C)COP(=O)([O-])OP(=O)([O-])OC[C@H]1O[C@@H](n2cnc3c(N)ncnc32)[C@H](O)[C@@H]1OP(=O)([O-])[O-]
Right side:
- an N-acyl-sphinga-4E,14Z-dienine [N-acyl-(4E,14Z)-sphingadienine]: CHEBI:139573; formula C19H34NO3R, charge 0; SMILES *C(=O)N[C@@H](CO)[C@H](O)/C=C/CCCCCCCC/C=C\CCC
- CoA [coenzyme A(4−)]: CHEBI:57287; formula C21H32N7O16P3S, charge -4; SMILES CC(C)(COP(=O)([O-])OP(=O)([O-])OC[C@H]1O[C@@H](n2cnc3c(N)ncnc32)[C@H](O)[C@@H]1OP(=O)([O-])[O-])[C@@H](O)C(=O)NCCC(=O)NCCS
- H(+) [hydron]: CHEBI:15378; formula H, charge 1; SMILES [H+]
Reaction SMILES (left to right): CCC/C=C\CCCCCCCC/C=C/[C@@H](O)[C@@H]([NH3+])CO.*C(=O)SCCNC(=O)CCNC(=O)[C@H](O)C(C)(C)COP(=O)([O-])OP(=O)([O-])OC[C@H]1O[C@@H](N2C=NC3=C2N=CN=C3N)[C@H](O)[C@@H]1OP(=O)([O-])[O-]>>*C(=O)N[C@@H](CO)[C@H](O)/C=C/CCCCCCCC/C=C\CCC.CC(C)(COP(=O)([O-])OP(=O)([O-])OC[C@H]1O[C@@H](N2C=NC3=C2N=CN=C3N)[C@H](O)[C@@H]1OP(=O)([O-])[O-])[C@@H](O)C(=O)NCCC(=O)NCCS.[H+]
Status: approved, chemically balanced.
Specific form of: a sphingoid base + a fatty acyl-CoA = an N-acyl-sphingoid base + CoA + H(+) (RHEA:53424)
General form of 2 reaction(s):
- sphinga-4E,14Z-dienine + hexadecanoyl-CoA = N-hexadecanoyl-sphinga-4E,14Z-dienine + CoA + H(+) (RHEA:63888)
- sphinga-4E,14Z-dienine + octadecanoyl-CoA = N-octadecanoyl-sphinga-4E,14Z-dienine + CoA + H(+) (RHEA:63920)

Literature: PMID:31916624
